ldha (ZFIN:ZDB-GENE-991026-5)
Organism: Danio rerio
Type: Gene Ontology causal activity model

Annotated activities:
- ldha acts causally upstream of or within response to hypoxia [PMID 16709914]